3-O-[N-acetyl-alpha-D-glucosaminyl]-L-seryl-[protein] + UDP-N-acetyl-alpha-D-glucosamine = 3-O-[N-acetyl-beta-D-glucosaminyl-(1->6)-N-acetyl-alpha-D-glucosaminyl]-L-seryl-[protein] + UDP + H(+)
Rhea reaction RHEA:59860

Left side:
- 3-O-[N-acetyl-alpha-D-glucosaminyl]-L-seryl-[protein]: GENERIC:15471; reactive part O-(N-acetyl-alpha-D-glucosaminyl)-L-serine residue (CHEBI:143279)
- UDP-N-acetyl-alpha-D-glucosamine [UDP-N-acetyl-α-D-glucosamine(2−)]: CHEBI:57705; formula C17H25N3O17P2, charge -2; SMILES CC(=O)N[C@H]1[C@@H](OP(=O)([O-])OP(=O)([O-])OC[C@H]2O[C@@H](n3ccc(=O)[nH]c3=O)[C@H](O)[C@@H]2O)O[C@H](CO)[C@@H](O)[C@@H]1O
Right side:
- 3-O-[N-acetyl-beta-D-glucosaminyl-(1->6)-N-acetyl-alpha-D-glucosaminyl]-L-seryl-[protein]: GENERIC:15466; reactive part N-acetyl-beta-D-glucosaminyl-(1->6)-N-acetyl-alpha-D-glucosaminyl-L-serine residue (CHEBI:143272)
- UDP [UDP(3−)]: CHEBI:58223; formula C9H11N2O12P2, charge -3; SMILES O=c1ccn([C@@H]2O[C@H](COP(=O)([O-])OP(=O)([O-])[O-])[C@@H](O)[C@H]2O)c(=O)[nH]1
- H(+) [hydron]: CHEBI:15378; formula H, charge 1; SMILES [H+]
Reaction SMILES (left to right): *N[C@@H](CO[C@H]1O[C@H](CO)[C@@H](O)[C@H](O)[C@H]1NC(C)=O)C(*)=O.CC(=O)N[C@H]1[C@@H](OP(=O)([O-])OP(=O)([O-])OC[C@H]2O[C@@H](N3C=CC(=O)NC3=O)[C@H](O)[C@@H]2O)O[C@H](CO)[C@@H](O)[C@@H]1O>>*N[C@@H](CO[C@H]1O[C@H](CO[C@@H]2O[C@H](CO)[C@@H](O)[C@H](O)[C@H]2NC(C)=O)[C@@H](O)[C@H](O)[C@H]1NC(C)=O)C(*)=O.O=C1C=CN([C@@H]2O[C@H](COP(=O)([O-])OP(=O)([O-])[O-])[C@@H](O)[C@H]2O)C(=O)N1.[H+]
Status: approved, chemically balanced.

Enzymes curated in Swiss-Prot (1 proteins, 1 organisms):
- Limosilactobacillus reuteri subsp. suis (strain ATCC 53608 / LMG 31752 / 1063) (Lactobacillus reuteri): gtf3, N-acetylglucosaminyltransferase (F8KEJ1; experimental; PMID:30371779)

Literature: PMID:30371779
